Relations of Homo sapiens MIR4504 in Comparative Toxicogenomics Database, through Pathway Commons

MIR4504 is affected by sodium arsenite [PMID 28972549].